AMP biosynthesis via de novo pathway in Francisella tularensis subsp. holarctica (strain FTNF002-00 / FTA)

Class: Purine metabolism

Sub-pathway: AMP from IMP
Step 1 of 2: Adenylosuccinate synthetase, gene purA (FTA_2039), UniProt A7NEW1, EC 6.3.4.4
  IMP + L-aspartate + GTP = N(6)-(1,2-dicarboxyethyl)-AMP + GDP + phosphate + 2 H(+) [RHEA:15753]
  Cofactors: Mg(2+)
  Location: Cytoplasm
  Function: Plays an important role in the de novo pathway of purine nucleotide biosynthesis. Catalyzes the first committed step in the biosynthesis of AMP from IMP.
  Evidence for the pathway: by sequence model
